Tolmetin Action Pathway (SMP0000704, PW000681)

Organism: Homo sapiens
Category: Metabolite Pathway / Drug Action

Description
Tolmetin (also named Tolectin) is a nonsteroidal anti-inflammatory drug (NSAID). It can be used to reduce pain, swelling, tenderness, and stiffness. Tolmetin can block prostaglandin synthesis by the action of inhibition of prostaglandin G/H synthase 1 and 2. Prostaglandin G/H synthase 1 and 2 catalyze the arachidonic acid to prostaglandin G2, and also catalyze prostaglandin G2 to prostaglandin H2 in the metabolism pathway. Decreased prostaglandin synthesis in many animal model's cell is caused by presence of tolmetin.

Proteins
Cytochrome P450 4A11 (CYP4A11, Q02928); Aldo-keto reductase family 1 member C3 (AKR1C3, P42330); Leukotriene C4 synthase (LTC4S, Q16873); Glutathione peroxidase 1 (GPX1, P07203); Cytochrome P450 2U1 (CYP2U1, Q7Z449); Cytochrome P450 2E1 (CYP2E1, P05181); Cytochrome P450 2B6 (CYP2B6, P20813); Cytochrome P450 4F8 (CYP4F8, P98187); Cytochrome P450 2J2 (CYP2J2, P51589); Cytochrome P450 2C8 (CYP2C8, P10632); Prostaglandin-H2 D-isomerase (PTGDS, P41222); Thromboxane-A synthase (TBXAS1, P24557); Prostaglandin E synthase (PTGES, O14684); Carbonyl reductase [NADPH] 1 (CBR1, P16152); Cytosolic phospholipase A2 beta (PLA2G4B, P0C869); Prostacyclin synthase (PTGIS, Q16647); Bifunctional epoxide hydrolase 2 (EPHX2, P34913); Gamma-glutamyltranspeptidase 1 (GGT1, P19440); Leukotriene-B(4) omega-hydroxylase 2 (CYP4F3, Q08477); Leukotriene-B(4) omega-hydroxylase 1 (CYP4F2, P78329); Leukotriene A-4 hydrolase (LTA4H, P09960); Prostamide/prostaglandin F synthase (PRXL2B, Q8TBF2); Arachidonate 15-lipoxygenase (ALOX15, P16050); Arachidonate 12-lipoxygenase, 12S-type (ALOX12, P18054); Arachidonate 15-lipoxygenase B (ALOX15B, O15296); Prostaglandin G/H synthase 1 (PTGS1, P23219); Prostaglandin G/H synthase 2 (PTGS2, P35354); Arachidonate 5-lipoxygenase (ALOX5, P09917); Arachidonate 12-lipoxygenase, 12R-type (ALOX12B, O75342)

Metabolites
11,12,15-THETA; 11,12-DiHETrE; 11,12-Epoxyeicosatrienoic acid; 11,14,15-THETA; 11-Dehydro-thromboxane B2; 11-Epi-PGF2a; 11H-14,15-EETA; 12(R)-HETE; 12(R)-HPETE; 12(S)-HETE; 12(S)-HPETE; 12-KETE; 12-Keto-leukotriene B4; 14,15-DiHETrE; 14,15-Epoxy-5,8,11-eicosatrienoic acid; 15(S)-HETE; 15(S)-HPETE; 15-Deoxy-d-12,14-PGJ2; 15H-11,12-EETA; 16(R)-HETE; 19(S)-HETE; 2,3-Dinor-8iso prostaglandin F1α; 2,3-Dinor-8iso prostaglandin F2α; 20-Carboxy-leukotriene B4; 20-Hydroxy-leukotriene B4; 20-Hydroxyeicosatetraenoic acid; 5,6-DHET; 5,6-Epoxy-8,11,14-eicosatrienoic acid; 5,6-Epoxytetraene; 5-HETE; 5-HPETE; 5-KETE; 6-Keto-prostaglandin F1a; 6-Ketoprostaglandin E1; 8(S)-HPETE; 8,9-DiHETrE; 8,9-Epoxyeicosatrienoic acid; 8-HETE; 8-Isoprostane; Arachidonic acid; Glutathione; L-Glutamic acid; Leukotriene A4; Leukotriene B4; Leukotriene C4; Leukotriene D4; LysoPC(14:0/0:0); NADP; NADPH; Oxidized glutathione; Oxygen; PC(14:0/20:4(5Z,8Z,11Z,14Z)); Prostaglandin A2; Prostaglandin B2; Prostaglandin D2; Prostaglandin E2; Prostaglandin F2a; Prostaglandin G2; Prostaglandin H2; Prostaglandin I2; Prostaglandin J2; Prostaglandin-c2; Thromboxane A2; Thromboxane B2; Tolmetin; Water; δ-12-Prostaglandin J2

Reactions and transport
1. PC(14:0/20:4(5Z,8Z,11Z,14Z)) + Water <=> LysoPC(14:0/0:0) + Arachidonic acid; catalysed by Cytosolic phospholipase A2 beta (PLA2G4B); EC 3.1.1.4; in Cytoplasm
2. Arachidonic acid + Oxygen + NADPH => Water + NADP + 20-Hydroxyeicosatetraenoic acid; catalysed by Leukotriene-B(4) omega-hydroxylase 2 (CYP4F3); in Endoplasmic Reticulum
3. Oxygen + Arachidonic acid => 12(S)-HPETE; catalysed by Arachidonate 12-lipoxygenase, 12S-type (ALOX12); in Cytoplasm
4. 12(S)-HPETE => 12(S)-HETE; spontaneous; in Endoplasmic Reticulum
5. 12(S)-HPETE => 12-KETE; spontaneous; in Endoplasmic Reticulum
6. Oxygen + Arachidonic acid => 15(S)-HPETE; catalysed by Arachidonate 15-lipoxygenase (ALOX15); in Cytoplasm
7. 15(S)-HPETE => 5,6-Epoxytetraene; spontaneous; in Endoplasmic Reticulum
8. 5,6-Epoxytetraene => Leukotriene A4; spontaneous; in Endoplasmic Reticulum
9. Water + Leukotriene A4 => Leukotriene B4; catalysed by Leukotriene A-4 hydrolase (LTA4H); EC 3.3.2.6; in Cytoplasm
10. Oxygen + NADPH + Leukotriene B4 => Water + 20-Hydroxy-leukotriene B4 + NADP; catalysed by Leukotriene-B(4) omega-hydroxylase 1 (CYP4F2); in Endoplasmic Reticulum Membrane
11. 20-Hydroxy-leukotriene B4 => 20-Carboxy-leukotriene B4; spontaneous; in Endoplasmic Reticulum
12. Leukotriene B4 => 12-Keto-leukotriene B4; spontaneous; in Endoplasmic Reticulum Membrane
13. Leukotriene A4 + Glutathione => Leukotriene C4; catalysed by Leukotriene C4 synthase (LTC4S); EC 4.4.1.20; in Endoplasmic Reticulum Membrane
14. Water + Leukotriene C4 => Leukotriene D4 + L-Glutamic acid; catalysed by Gamma-glutamyltranspeptidase 1 (GGT1); in Cytoplasm
15. 15(S)-HPETE + 2 Glutathione => Water + Oxidized glutathione + 15(S)-HETE; catalysed by Glutathione peroxidase 1 (GPX1); EC 1.11.1.9; in Cytoplasm
16. 15(S)-HPETE + Oxygen => Water + 15H-11,12-EETA; catalysed by Cytochrome P450 2C8 (CYP2C8); EC 1.14.14.1; in Endoplasmic Reticulum Membrane
17. Oxygen + 15H-11,12-EETA => Water + 11,12,15-THETA; catalysed by Cytochrome P450 2C8 (CYP2C8); EC 1.14.14.1; in Endoplasmic Reticulum Membrane
18. 15(S)-HPETE + Oxygen => Water + 11H-14,15-EETA; catalysed by Cytochrome P450 2C8 (CYP2C8); EC 1.14.14.1; in Endoplasmic Reticulum Membrane
19. Oxygen + 11H-14,15-EETA => Water + 11,14,15-THETA; catalysed by Cytochrome P450 2C8 (CYP2C8); EC 1.14.14.1; in Endoplasmic Reticulum Membrane
20. Oxygen + Arachidonic acid => 8(S)-HPETE; catalysed by Arachidonate 15-lipoxygenase B (ALOX15B); in Cytoplasm
21. 8(S)-HPETE => 8-HETE; spontaneous; in Endoplasmic Reticulum
22. Arachidonic acid + Oxygen => Water + 20-Hydroxyeicosatetraenoic acid; catalysed by Cytochrome P450 4F8 (CYP4F8) in Endoplasmic Reticulum, Cytochrome P450 2U1 (CYP2U1), Cytochrome P450 4A11 (CYP4A11); EC 1.14.15.3; in Endoplasmic Reticulum Membrane
23. Arachidonic acid => 8-Isoprostane; spontaneous; in Endoplasmic Reticulum
24. 8-Isoprostane => 2,3-Dinor-8iso prostaglandin F1α; spontaneous; in Endoplasmic Reticulum
25. 8-Isoprostane => 2,3-Dinor-8iso prostaglandin F2α; spontaneous; in Endoplasmic Reticulum
26. Oxygen + Arachidonic acid => Water + 5,6-Epoxy-8,11,14-eicosatrienoic acid; catalysed by Cytochrome P450 2B6 (CYP2B6); EC 1.14.13.-; in Endoplasmic Reticulum Membrane
27. Water + 5,6-Epoxy-8,11,14-eicosatrienoic acid => 5,6-DHET; catalysed by Epoxide hydratase 2 (EPHX2); in Cytoplasm
28. Oxygen + Arachidonic acid => Water + 8,9-Epoxyeicosatrienoic acid; catalysed by Cytochrome P450 2B6 (CYP2B6); EC 1.14.13.-; in Endoplasmic Reticulum Membrane
29. Water + 8,9-Epoxyeicosatrienoic acid => 8,9-DiHETrE; catalysed by Epoxide hydratase 2 (EPHX2); in Cytoplasm
30. Oxygen + Arachidonic acid => Water + 5-HPETE; catalysed by Arachidonate 5-lipoxygenase (ALOX5); EC 1.13.11.34; in Cytoplasm
31. 5-HPETE + 2 Glutathione => 5-HETE + Water + Oxidized glutathione; catalysed by Glutathione peroxidase 1 (GPX1); EC 1.11.1.9; in Cytoplasm
32. 5-HETE => 5-KETE; spontaneous; in Endoplasmic Reticulum
33. Oxygen + 5-HPETE => Water + Leukotriene A4; catalysed by Arachidonate 5-lipoxygenase (ALOX5); EC 1.13.11.34; in Cytoplasm
34. Oxygen + Arachidonic acid => 19(S)-HETE + Water; catalysed by Cytochrome P450 2U1 (CYP2U1), Cytochrome P450 2J2 (CYP2J2), Cytochrome P450 2E1 (CYP2E1); in Endoplasmic Reticulum Membrane
35. Oxygen + Arachidonic acid => 12(R)-HPETE; catalysed by Arachidonate 12-lipoxygenase, 12R-type (ALOX12B); EC 1.13.11.-; in Endoplasmic Reticulum Membrane
36. 12(R)-HPETE => 12(R)-HETE; spontaneous; in Endoplasmic Reticulum
37. Oxygen + Arachidonic acid => Water + 11,12-Epoxyeicosatrienoic acid; catalysed by Cytochrome P450 2B6 (CYP2B6); EC 1.14.13.-; in Endoplasmic Reticulum Membrane
38. 11,12-Epoxyeicosatrienoic acid + Water => 11,12-DiHETrE; catalysed by Epoxide hydratase 2 (EPHX2); in Cytoplasm
39. Oxygen + Arachidonic acid => Water + 16(R)-HETE; catalysed by Cytochrome P450 2C8 (CYP2C8); EC 1.14.14.1; in Endoplasmic Reticulum Membrane
40. Oxygen + Arachidonic acid => Water + 14,15-Epoxy-5,8,11-eicosatrienoic acid; catalysed by Cytochrome P450 2B6 (CYP2B6); EC 1.14.13.-; in Endoplasmic Reticulum Membrane
41. 14,15-Epoxy-5,8,11-eicosatrienoic acid + Water => 14,15-DiHETrE; catalysed by Epoxide hydratase 2 (EPHX2); in Cytoplasm
42. 2 Oxygen + Arachidonic acid => Prostaglandin G2; catalysed by Prostaglandin G/H synthase 2 (PTGS2), Prostaglandin G/H synthase 1 (PTGS1); EC 1.14.99.1; in Endoplasmic Reticulum Membrane
43. Prostaglandin G2 => Water + Prostaglandin H2; catalysed by Prostaglandin G/H synthase 2 (PTGS2), Prostaglandin G/H synthase 1 (PTGS1); EC 1.14.99.1; in Endoplasmic Reticulum Membrane
44. Prostaglandin H2 => Thromboxane A2; catalysed by Thromboxane-A synthase (TBXAS1); EC 5.3.99.5; in Endoplasmic Reticulum Membrane
45. Thromboxane A2 => Thromboxane B2; spontaneous; in Endoplasmic Reticulum
46. Thromboxane B2 => 11-Dehydro-thromboxane B2; spontaneous; in Endoplasmic Reticulum
47. Prostaglandin H2 => Prostaglandin I2; catalysed by Prostacyclin synthase (PTGIS); EC 5.3.99.4; in Endoplasmic Reticulum Membrane
48. Prostaglandin I2 => 6-Keto-prostaglandin F1a; spontaneous; in Endoplasmic Reticulum
49. 6-Keto-prostaglandin F1a => 6-Ketoprostaglandin E1; spontaneous; in Endoplasmic Reticulum
50. Prostaglandin H2 => Prostaglandin E2; catalysed by Prostaglandin E synthase (PTGES); EC 5.3.99.3; in Endoplasmic Reticulum Membrane
51. Prostaglandin E2 + NADPH => Prostaglandin F2a + NADP; catalysed by Carbonyl reductase [NADPH] 1 (CBR1); in Cytoplasm
52. Prostaglandin E2 => Prostaglandin A2; spontaneous; in Endoplasmic Reticulum
53. Prostaglandin A2 => Prostaglandin-c2; spontaneous; in Endoplasmic Reticulum
54. Prostaglandin-c2 => Prostaglandin B2; spontaneous; in Endoplasmic Reticulum
55. Prostaglandin H2 => Prostaglandin D2; catalysed by Prostaglandin-H2 D-isomerase (PTGDS); EC 5.3.99.2; in Cytoplasm
56. Prostaglandin D2 => Prostaglandin J2; spontaneous; in Endoplasmic Reticulum
57. Prostaglandin J2 => δ-12-Prostaglandin J2; spontaneous; in Endoplasmic Reticulum
58. δ-12-Prostaglandin J2 => 15-Deoxy-d-12,14-PGJ2; spontaneous; in Endoplasmic Reticulum
59. Prostaglandin D2 + NADPH => 11-Epi-PGF2a + NADP; catalysed by Aldo-keto reductase family 1 member C3 (AKR1C3); in Cytoplasm
60. Prostaglandin H2 => Prostaglandin F2a; catalysed by Prostamide/prostaglandin F synthase (PRXL2B); EC 1.11.1.20; in Cytoplasm

Regulation
Inhibition (-): Prostaglandin G/H synthase 2 (PTGS2) [Endoplasmic Reticulum]; Tolmetin [Cytosol]; Tolmetin inhibition of Prostaglandin G/H synthase 2
Inhibition (-): Tolmetin [Cytosol]; Prostaglandin G/H synthase 1 (PTGS1) [Endoplasmic Reticulum]; Tolmetin inhibition of Prostaglandin G/H synthase 1

Linked pathways
Tolmetin inhibition of Prostaglandin G/H synthase 2; Tolmetin inhibition of Prostaglandin G/H synthase 1

References
PMID 825128, PMID 8181472, PMID 8473346, PMID 1380156, PMID 2512924, PMID 1907252, PMID 1734857, PMID 10492403, PMID 10860554, PMID 10833273, PMID 3654641, PMID 2821541, PMID 7628486, PMID 8052639, PMID 7937884, PMID 8626689, PMID 2904146, PMID 2907498, PMID 2563599, PMID 10220143, PMID 12496980, PMID 3658677, PMID 8185632, PMID 11281454